CACNA1S: pathway-derived functional interactions
Reactome functional interaction network. Organism: Homo sapiens.

- CACNA1S is acted on by [catalysis] APP.
- CACNA1S is acted on by [expression control] EP300.
- CACNA1S is functionally linked, without direction, to [same complex, shared input] NCAM1.